HMGA1: pathway-derived functional interactions
Reactome functional interaction network. Organism: Homo sapiens.

- HMGA1 inhibits (-) and is acted on by [activation, inhibition] CEBPB, STAT6.
- HMGA1 is acted on by [activation] RB1, RPS6KB1.
- HMGA1 is acted on by [expression control] BCL3, EGR1, FOS, FOSL1, JUND, ZBTB7A.
- HMGA1 is functionally linked, without direction, to [activation, inhibition] TP53.
- HMGA1 is functionally linked, without direction, to [same complex, same reaction, shared input] KPNA1.
- HMGA1 is functionally linked, without direction, to [same complex, shared input] AAAS, ASF1A, BANF1, CABIN1, HIRA, HMGA2, NDC1, NUP107, NUP133, NUP153, NUP155, NUP160, NUP188, NUP205, NUP210, NUP214, NUP35, NUP37, NUP42, NUP43, NUP50, NUP54, NUP58, NUP62, NUP85, NUP88, NUP93, NUP98, POM121, POM121C, PPIA, PSIP1, RAE1, RANBP2, SEC13, SEH1L, TPR, UBN1.
- HMGA1 is functionally linked, without direction, to [same reaction] BCL6.
- HMGA1 is functionally linked, without direction, to [shared input] H1-0, XRCC5, XRCC6.
- HMGA1 is inhibited by (-) [inhibition, same complex, shared input] APOBEC3G.
- HMGA1 is inhibited by (-) [inhibition] EP400, LMNB1.